Text mining of the figure suggests these Homo sapiens genes: TNF, PDK1, MTOR

Caption: Pathogenesis of Diabetic Ulcers. (1) In a high-glucose environment, the increased production of reactive oxygen species (ROS) induces oxidative stress, leading to mitochondrial damage and activation of the NF-κB signaling pathway. This promotes the differentiation of neutrophils and M1 macrophages, while reducing Nuclear factor erythroid 2-related factor 2(Nrf2) activation, resulting in decreased levels of superoxide dismutase (SOD), glutathione peroxidase (GPx), and other antioxidants, ultimately reducing cellular antioxidant capacity.(2) The TGF-β/Smad pathway is often inhibited, delaying tissue repair and wound closure.(3) Moreover, the activation of ROS and inhibition of the PI3K/Akt signaling pathway reduce the proliferation and migration ability of endothelial cells and fibroblasts, thereby decreasing angiogenesis around the wound.Yellow arrows represent the antagonistic effects of high glucose, and red arrows represent the inhibitory effects of high glucose
Paper: Mesenchymal Stem Cell-Derived Exosomes Hold Promise in the Treatment of Diabetic Foot Ulcers. Hui Wang, et al. Int J Nanomedicine. 2025;20(NA). PMC12065540, F1
Pathway figure: Pathogenesis of Diabetic Ulcers
